myca (ZFIN:ZDB-GENE-990415-162)
GO-CAM causal activity model. Organism: Danio rerio.

Annotated activities:
- myca acts causally upstream of or within vasculature development [mutant phenotype: PMID 24940000]
- myca acts causally upstream of or within hematopoietic stem cell differentiation [genetic interaction: PMID 27806298]
- myca acts causally upstream of or within regulation of vasculature development [genetic interaction: PMID 24940000]